# hsa-miR-942-3p

Organism: Mus musculus
Source: miRTarBase
Content: experimentally tested microRNA to target interactions; genes are those of the organism named

Weak evidence from HITS-CLIP聽, PMID 24038734 (6):
Acbd7, Rgs4, Vsig2, Igfbp4, Ccdc117, Aldoa
